Organism: Aspergillus nidulans (strain FGSC A4 / ATCC 38163 / CBS 112.46 / NRRL 194 / M139) (Emericella nidulans)

Member: Elongation factor G, mitochondrial, gene mef1, UniProt Q5B6J8
  Location: Mitochondrion
  Function: Mitochondrial GTPase that catalyzes the GTP-dependent ribosomal translocation step during translation elongation. During this step, the ribosome changes from the pre-translocational (PRE) to the post-translocational (POST) state as the newly formed A-site-bound peptidyl-tRNA and P-site-bound deacylated tRNA move to the P and E sites, respectively. Catalyzes the coordinated movement of the two tRNA molecules, the mRNA and conformational changes in the ribosome.
  Evidence for the pathway: by sequence model

Pathway: polypeptide chain elongation (protein biosynthesis) in Aspergillus nidulans (strain FGSC A4 / ATCC 38163 / CBS 112.46 / NRRL 194 / M139) (Emericella nidulans).
